Identification of transcripts and proteins associated with hemocytes
Understanding the Role of Host Hemocytes in a Squid/Vibrio Symbiosis Using Transcriptomics and Proteomics. Andrew J. Collins, et al. Front Immunol. 2012;3:91. PMC3349304, F6

Identification of transcripts and proteins associated with hemocytes. Representation of putative immune components present in circulating squid hemocytes. Interactions with symbiotic and/or non-symbiotic bacteria likely involve recognition by host PRRs, like PGRPs and TLR. Down stream signaling via the NF-κB pathway may modulate immune effector response. Putative members of a complement cascade as well as other immune-related genes were also expressed in circulating hemocytes. Colonization state influenced expression of a subset of these genes (*; Figure ), suggesting that V. fischeri can modulate the host’s cellular innate immune response. (#), immune gene not identified in this study (Goodson et al., ; Rader et al., unpublished data). Localizations are inferred from protein domain predictions as well as similarity to other systems.

Possible Homo sapiens genes, matched automatically to the figure's text: VTN, MYD88, TRAF6, C3, CD63, REL, TRAF4
